Citraconate (cpd01502) in ModelSEED biochemistry

formula C5H4O4, charge -2, mass 128.0; SMILES C/C(=C/C(=O)[O-])C(=O)[O-]; InChIKey HNEGQIOMVPPMNR-IHWYPQMZSA-L

Synonyms: 2-Methylmaleate; 2-methylmaleate; Citraconic acid; Methylmaleic acid; citraconic acid; methylmaleic acid

KEGG C02226; MetaCyc 2-METHYLMALEATE; ChEBI 30719; BiGG citac

Formed in:
- D-Citramalate <=> H2O + Citraconate (rxn02749, EC 4.2.1.35)
- 2 H+ [outside] + Citraconate [outside] <=> 2 H+ [inside] + Citraconate [inside] (rxn12572)
- H2O + (2E)-2-methyl-4,6-dioxohept-2-enedioate => Pyruvate + H+ + Citraconate (rxn47240)
- H2O + (2E)-3-methyl-4,6-dioxohept-2-enedioate => Pyruvate + H+ + Citraconate (rxn47552)
Consumed in:
- H2O + Citraconate <=> D-threo-3-Methylmalate (rxn02750)
- H2O + Citraconate <=> D-erythro-3-Methylmalate (rxn02751)
- H2O + Citraconate <=> beta-erythro-methylmalate (rxn24418)